One lipid class (a kind of Globoside SO3-GalGb4Cer), from SwissLipids.
SMILES: [C@H]([C@@H](CCCCCCCCCCCCCCC)O)(NC(=O)*)CO[C@@H]1O[C@@H]([C@@H](O[C@@H]2O[C@@H]([C@H](O[C@@H]3[C@@H]([C@@H](O[C@H]4[C@@H]([C@H]([C@@H](O)[C@H](O4)CO)O[C@@H]5O[C@@H]([C@H](O)[C@@H]([C@H]5O)OS(=O)(=O)[O-])CO)NC(C)=O)[C@H]([C@H](O3)CO)O)O)[C@@H]([C@H]2O)O)CO)[C@@H]([C@H]1O)O)CO

The entry described above is Globoside SO3-GalGb4Cer (d18:0).